[4-(6-methylheptanoyl)-5-oxo-2H-furan-3-yl]methyl phosphate (cpd35209) in ModelSEED biochemistry

formula C13H19O7P, charge -2, mass 318.263; SMILES CC(C)CCCCC(=O)C1=C(COP(=O)([O-])[O-])COC1=O; InChIKey YBTPRHSACHYWOV-UHFFFAOYSA-L

Synonyms: [4-(6-methylheptanoyl)-5-oxo-2,5-dihydrofuran-3-yl]methyl phosphate

MetaCyc CPD-19889; ChEBI 138604

Formed in:
- NADP + 2-isocapryloyl-3S-(phosphooxy)methyl-gamma-butyrolactone phosphate => NADPH + H+ + [4-(6-methylheptanoyl)-5-oxo-2H-furan-3-yl]methyl phosphate (rxn41475, EC 1.3.1.113)
- 2-oxo-3-(phosphooxy)propyl 8-methyl-3-oxononanoate => H2O + [4-(6-methylheptanoyl)-5-oxo-2H-furan-3-yl]methyl phosphate (rxn48377)